MNXR180017: glycosyltransferase family protein 28 or hypothetical protein

Reaction: UDP + G00002 = N-Acetyl-D-glucosaminyldiphosphodolichol + UDP-N-acetyl-alpha-D-glucosamine
Not balanced or not checked.
Compounds:
- UDP (MNXM1102128; chebi:58223), C9H11N2O12P2, charge -3, SMILES O=C1C=CN([C@@H]2O[C@H](COP(=O)([O-])OP(=O)([O-])[O-])[C@@H](O)[C@H]2O)C(=O)N1
- G00002 (MNXM512168; seedM:cpd29932)
- N-Acetyl-D-glucosaminyldiphosphodolichol (MNXM1103900; seedM:cpd12559)
- UDP-N-acetyl-alpha-D-glucosamine (MNXM1104529; chebi:57705), C17H25N3O17P2, charge -2, SMILES CC(=O)N[C@H]1[C@@H](OP(=O)([O-])OP(=O)([O-])OC[C@H]2O[C@@H](N3C=CC(=O)NC3=O)[C@H](O)[C@@H]2O)O[C@H](CO)[C@@H](O)[C@@H]1O
EC numbers: 2.4.1.141 (N-acetylglucosaminyldiphosphodolichol N-acetylglucosaminyltransferase)

The same reaction in each source database:
- ModelSEED rxn31711 (glycosyltransferase family protein 28 or hypothetical protein; R05970N_c): UDP-N-acetylglucosamine + N-Acetyl-D-glucosaminyldiphosphodolichol = UDP + G00002
